30S ribosomal protein S14 (rpsN, PA4250)

Organism: Pseudomonas aeruginosa PAO1
Location: Cytoplasmic
General function: cellular protein metabolic process, translation
Specific function: structural constituent of ribosome